Type: protein
Organism: Homo sapiens

Targets:
1. [this protein] increases the expression of A5/b1 integrin (complex) by transcriptional regulation. PMID 14610084
2. [this protein] increases the expression of ITGA5 by transcriptional regulation. PMID 14610084

Regulator: HOXD3
Identifier: P31249
Protein name: Homeobox protein Hox-D3